HIST1H2AH: innate immunity interactions
Curated in InnateDB. Organism: Homo sapiens.

- HIST1H2AH interacts with BRD7 (physical association). pull down, PMID 12489984